Curated model of A. baumannii ATCC 19606 (BioModels MODEL2406250008): Lipoic acid metabolism; rn01100 Metabolic pathways
Organism: Acinetobacter baumannii ATCC 19606 = CIP 70.34 = JCM 6841
2 reactions and 3 genes.

- Octanoyl-[acp] + Apoprotein <-> Acyl-carrier protein + Protein N6-(octanoyl)lysine in the cytoplasm. octanoyl-[acp]:protein N6-octanoyltransferase (EC 2.3.1.181), encoded by PROKKA_01873.
- 2 S-Adenosyl-L-methionine + Protein N6-(octanoyl)lysine + 2 L-Cysteine <-> 2 L-Methionine + 2 5'-Deoxyadenosine + Protein N6-(lipoyl)lysine + 2 L-Alanine in the cytoplasm. protein N6-(octanoyl)lysine:sulfur sulfurtransferase (EC 2.8.1.8), encoded by PROKKA_02219 and PROKKA_02980.